Curated chemical-gene interactions, Comparative Toxicogenomics Database
Organism: organism not stated

Effects on cell and tissue processes:
- the compound affects negative regulation of protein tyrosine phosphatase activity (PMID 17658639)

Compound: bis(maltolato)oxovanadium(IV) (MeSH C074212)
